Thermodynamics of the reactions of glucan 1,4--glucosidase (EC 3.2.1.3), NIST TECRDB

maltose(aq) + H2O(l) = 2 D-glucose(aq)
  Ono S.; Hiromi K.; Takahashi K.; J. Biochem. (Tokyo); 57 799 (1965). Method: calorimetry. Buffer: acetate (0.02 mol dm-3).
  - ΔH -4.59 kJ/mol, T 298.15 K, pH 4.5
  - ΔH -4.75 kJ/mol, T 308.15 K, pH 4.5
maltose(aq) + H2O(l) = 2 D-glucose(aq)
  Goldberg R.N.; Bell D.; Tewari Y.B.; McLaughlin M.A.; Biophys. Chem.; 40 69 (1991). Method: calorimetry. Buffer: sodium acetate (0.1 mol dm-3).
  - ΔH -4.55 kJ/mol, T 298.15 K, pH 4.44
maltose(aq) + H2O(l) = 2 D-glucose(aq)
  Okada G.; Genghof D.S.; Hehre E.J.; Dempum Kagaku; 25 113 (1978). Method: paper chromatography.
  - K' 322, T 303.15 K, rating C
maltose(aq) + H2O(l) = 2 D-glucose(aq)
  van Beynum G.M.A.; Roels J.A.; van Tilburg R.; Biotechnol. Bioeng.; 22 643 (1980). Method: HPLC.
  - K' 197, T 328 K, rating C
maltose(aq) + H2O(l) = 2 D-glucose(aq)
  Adachi S.; Ueda Y.; Hashimoto K.; Biotechnol. Bioeng.; 26 121 (1984). Method: HPLC and enzymatic assay. Buffer: acetate (0.010 mol dm-3).
  - K' 200, T 313 K, pH 5, rating C
phenyl α-maltoside(aq) + H2O(l) = phenyl α-D-glucopyranoside(aq) + D-glucose(aq)
  Ono S.; Hiromi K.; Takahashi K.; J. Biochem. (Tokyo); 57 799 (1965). Method: calorimetry. Buffer: acetate (0.02 mol dm-3).
  - ΔH -4.47 kJ/mol, T 298.15 K, pH 4.5
  - ΔH -4.74 kJ/mol, T 308.15 K, pH 4.5
maltotriose(aq) + 2 H2O(l) = 3 D-glucose(aq)
  Takahashi K.; Hiromi K.; Ono S.; J. Biochem. (Tokyo); 58 255 (1965). Method: calorimetry. Buffer: acetate (0.02 mol dm-3).
  - ΔH -8.83 kJ/mol, T 298.15 K, pH 4.5
maltotriose(aq) + 2 H2O(l) = 3 D-glucose(aq)
  Goldberg R.N.; Bell D.; Tewari Y.B.; McLaughlin M.A.; Biophys. Chem.; 40 69 (1991). Method: calorimetry. Buffer: sodium acetate (0.1 mol dm-3).
  - ΔH -9.03 kJ/mol, T 298.15 K, pH 4.44
isomaltose(aq) + H2O(l) = 2 D-glucose(aq)
  Takahashi K.; Yoshikawa Y.; Hiromi K.; Ono S.; J. Biochem. (Tokyo); 58 251 (1965). Method: calorimetry. Buffer: acetate (0.02 mol dm-3).
  - ΔH 5.44 kJ/mol, T 298.15 K, pH 4.5
isomaltose(aq) + H2O(l) = 2 D-glucose(aq)
  van Beynum G.M.A.; Roels J.A.; van Tilburg R.; Biotechnol. Bioeng.; 22 643 (1980). Method: HPLC.
  - K' 34, T 328 K, rating C
isomaltose(aq) + H2O(l) = 2 D-glucose(aq)
  Adachi S.; Ueda Y.; Hashimoto K.; Biotechnol. Bioeng.; 26 121 (1984). Method: HPLC and enzymatic assay. Buffer: acetate (0.010 mol dm-3).
  - K' 18, T 313 K, pH 5, rating C
panose(aq) + 2 H2O(l) = 3 D-glucose(aq)
  Takahashi K.; Yoshikawa Y.; Hiromi K.; Ono S.; J. Biochem. (Tokyo); 58 251 (1965). Method: calorimetry. Buffer: acetate (0.02 mol dm-3).
  - ΔH 0.59 kJ/mol, T 298.15 K, pH 4.5
panose(aq) + 2 H2O(l) = 3 D-glucose(aq)
  Goldberg R.N.; Bell D.; Tewari Y.B.; McLaughlin M.A.; Biophys. Chem.; 40 69 (1991). Method: calorimetry. Buffer: sodium acetate (0.1 mol dm-3).
  - ΔH 1.46 kJ/mol, T 298.15 K, pH 6.00
isomaltotriose(aq) + 2 H2O(l) = 3 D-glucose(aq)
  Goldberg R.N.; Bell D.; Tewari Y.B.; McLaughlin M.A.; Biophys. Chem.; 40 69 (1991). Method: calorimetry. Buffer: sodium acetate (0.1 mol dm-3).
  - ΔH 11.4 kJ/mol, T 298.15 K, pH 4.44
maltoheptaose(aq) + 6 H2O(l) = 7 D-glucose(aq)
  Goldberg R.N.; Bell D.; Tewari Y.B.; McLaughlin M.A.; Biophys. Chem.; 40 69 (1991). Method: calorimetry. Buffer: sodium acetate (0.1 mol dm-3).
  - ΔH -26.81 kJ/mol, T 298.15 K, pH 4.44
  - ΔH -27.14 kJ/mol, T 304.65 K, pH 4.44
  - ΔH -26.38 kJ/mol, T 311.15 K, pH 4.44
maltohexaose(aq) + 5 H2O(l) = 6 D-glucose(aq)
  Goldberg R.N.; Bell D.; Tewari Y.B.; McLaughlin M.A.; Biophys. Chem.; 40 69 (1991). Method: calorimetry. Buffer: sodium acetate (0.1 mol dm-3).
  - ΔH -22.40 kJ/mol, T 298.15 K, pH 4.44
  - ΔH -22.63 kJ/mol, T 304.65 K, pH 4.44
  - ΔH -22.16 kJ/mol, T 311.15 K, pH 4.44
maltopentaose(aq) + 4 H2O(l) = 5 D-glucose(aq)
  Goldberg R.N.; Bell D.; Tewari Y.B.; McLaughlin M.A.; Biophys. Chem.; 40 69 (1991). Method: calorimetry. Buffer: sodium acetate (0.1 mol dm-3).
  - ΔH -18.12 kJ/mol, T 298.15 K, pH 4.44
maltotetraose(aq) + 3 H2O(l) = 4 D-glucose(aq)
  Goldberg R.N.; Bell D.; Tewari Y.B.; McLaughlin M.A.; Biophys. Chem.; 40 69 (1991). Method: calorimetry. Buffer: sodium acetate (0.1 mol dm-3).
  - ΔH -13.79 kJ/mol, T 298.15 K, pH 4.44
-isomaltose(aq) + H2O(l) = 2 D-glucose(aq)
  Pestlin S.; Prinz D.; Starr J.N.; Reilly P.J.; Biotech. Bioeng.; 56 9 (1997) Method: GC + MS. Buffer: acetate (0.05 mol dm-3).
  - K' 81, T 318.15 K, pH 4.5, rating B
  - K' 65, T 318.15 K, pH 4.5, rating B
-D-melibiose(aq) + H2O(l) = D-galactose(aq) + D-glucose(aq)
  Pestlin S.; Prinz D.; Starr J.N.; Reilly P.J.; Biotech. Bioeng.; 56 9 (1997) Method: GC + MS. Buffer: acetate (0.05 mol dm-3).
  - K' 40, T 318.15 K, pH 4.5, rating B
  - K' 53, T 318.15 K, pH 4.5, rating B